PEG10 (paternally expressed 10)
Signalling relations curated in SPIKE. Organism: Homo sapiens.

Interacts with: ZNF512B (Y2H) [PMID 15231748]